# Ceramide inositol phosphomannosylinositol (d20:0)

SwissLipids class SLM:000509173.
Synonyms: an inositol phosphomannosylinositol-1-phospho-N-acyleicosasphinganine | inositol phosphomannosylinositol-1-phospho-N-acylicosasphinganine(2-) | Ins-1-6-Man-1-2-Ins-1-P-Cer(d20:0)(2-)
Parent class: Ins-1-P-6-Man-1-2-Ins-1-P-Cer
Formula: C39H72NO24P2R
SMILES: N([C@H]([C@@H](CCCCCCCCCCCCCCCCC)O)COP([O-])(=O)O[C@H]1[C@@H]([C@H]([C@@H]([C@H]([C@H]1O)O)O)O)OC2[C@H]([C@H]([C@@H]([C@H](O2)COP([O-])(=O)O[C@H]3[C@@H]([C@H]([C@@H]([C@H]([C@H]3O)O)O)O)O)O)O)O)C(=O)*
ChEBI: CHEBI:139093
Lipid structures in the class: 21